3.4.24
Organism: Homo sapiens
Source: Almen2009, classes

Members (33):
- ADAM10, ADAM11, ADAM12, ADAM15, ADAM17, ADAM18, ADAM2, ADAM21, ADAM23, ADAM28, ADAM29, ADAM30, ADAM32, ADAM33, ADAM8, ADAM9, ADAMTS4, ECE1, ECE2, ECEL1, EEF1AKMT4, EEF1AKMT4-ECE2, KEL, MBTPS2, MEP1B, MME, MMEL1, MMP14, MMP15, MMP16, MMP24, PHEX, ZMPSTE24